Pathway figure: Identification of viral-mediated pathogenic mechanisms in neurodegenerative diseases using network-based approaches
Paper: Identification of viral-mediated pathogenic mechanisms in neurodegenerative diseases using network-based approaches. Anna Onisiforou, et al. Brief Bioinform. 2021 Nov;22(6):bbab141. PMC8574625, F6

Caption: Complementary network of the four common NDs KEGG pathways (IBD, HIF-1 signaling pathway, malaria and legionellosis) and their interactions with the 11 complementary nodes/pathways, created using PathwayConnector.
